# 1-deoxy-D-xylulose-5-phosphate synthase (gene DXS, UniProt A0Q6B9, HMDBP13203); also called 1-deoxyxylulose-5-phosphate synthase, DXP synthase, DXPS

Organism: Francisella tularensis subsp. novicida U112
EC: 2.2.1.7
Specific function: Catalyzes the acyloin condensation reaction between C atoms 2 and 3 of pyruvate and glyceraldehyde 3-phosphate to yield 1-deoxy-D-xylulose-5-phosphate (DXP).
Domains: Transket_pyr (PF02779), Transketolase_C (PF02780), DXP_synthase_N (PF13292)

## Pathways
1-deoxy-D-xylulose 5-phosphate biosynthesis; Biosynthesis of secondary metabolites (map01110); Terpenoid backbone biosynthesis (map00900); Thiamine metabolism (map00730)

## Gene Ontology
Biological process: 1-deoxy-D-xylulose 5-phosphate biosynthetic process; thiamine biosynthetic process; terpenoid biosynthetic process
Molecular function: thiamine pyrophosphate binding; magnesium ion binding; 1-deoxy-D-xylulose-5-phosphate synthase activity

## References
PMID 17550600